1,2-propanediol degradation in Citrobacter freundii

Class: Polyol metabolism

Member: Bacterial microcompartment shell protein PduA, gene pduA, UniProt P0DUM6
  Location: Bacterial microcompartment
  Function: One of the major shell proteins of the bacterial microcompartment (BMC) dedicated to 1,2-propanediol (1,2-PD) degradation, probably important for metabolite diffusion into and out of the BMC (Probable). Overexpression of a C-terminally mutated form (PduA*) makes thin parallel filaments with a honeycomb-like assembly in cross-section that probably form nanotubes. The filaments interfere with septation (PubMed:20417607, PubMed:24873823, PubMed:29227472). PduA is probably the hub for binding multiple enzymes to the interior of the BMC (Probable). At least one of PduA or PduJ is required for BMC assembly; it must be encoded as the first gene in the pdu operon (By similarity).
  Function: Expression of a cosmid containing the full 21-gene pdu operon in E.coli allows E.coli to grow on 1,2-PD with the appearance of BMCs in its cytoplasm. Overexpression of this protein leads to aberrant intracellular filaments.
  Function: The 1,2-PD-specific bacterial microcompartment (BMC) concentrates low levels of 1,2-PD catabolic enzymes, concentrates volatile reaction intermediates thus enhancing pathway flux and keeps the level of toxic, mutagenic propionaldehyde low.
  Evidence for the pathway: experimental (PMID:18332146)
Member: Bacterial microcompartment shell protein PduB, gene pduB, UniProt B1VB63
  Location: Bacterial microcompartment
  Function: The two proteins produced are among the major shell proteins of the bacterial microcompartment (BMC) shell dedicated to 1,2-propanediol (1,2-PD) degradation. Overexpression of the gene gives large amorphous intracellular structures; when only PduB is overexpressed large circular bodies are observed which contain concentric rings, whereas with PduB' overexpression internal bodies with regular straight-lined structures were generated (PubMed:18332146). The N-terminus of the long form (PduB) is required for correct formation of BMCs. May play a major role in binding the enzyme contents to the shell (By similarity).
  Function: Expression of a cosmid containing the full 21-gene pdu operon in E.coli allows E.coli to grow on 1,2-propanediol (1,2-PD) with the appearance of BMCs in its cytoplasm.
  Function: The 1,2-PD-specific bacterial microcompartment (BMC) concentrates low levels of 1,2-PD catabolic enzymes, concentrates volatile reaction intermediates thus enhancing pathway flux and keeps the level of toxic, mutagenic propionaldehyde low.
  Evidence for the pathway: experimental (PMID:18332146)
Member: Propanediol dehydratase large subunit, gene pduC, UniProt P0DUM7, EC 4.2.1.28
  propane-1,2-diol = propanal + H2O [RHEA:14569] PMID:18332146
  Cofactors: adenosylcob(III)alamin
  Location: Bacterial microcompartment
  Function: Part of the PduCDE complex that catalyzes the dehydration of 1,2-propanediol (1,2-PD) to propionaldehyde (Probable). This subunit is directly targeted to the bacterial microcompartment (BMC) (PubMed:20417607).
  Function: Expression of a cosmid containing the full 21-gene pdu operon in E.coli allows E.coli to grow on 1,2-propanediol (1,2-PD) with the appearance of BMCs in its cytoplasm.
  Function: The 1,2-PD-specific bacterial microcompartment (BMC) concentrates low levels of 1,2-PD catabolic enzymes, concentrates volatile reaction intermediates thus enhancing pathway flux and keeps the level of toxic, mutagenic propionaldehyde low.
  Evidence for the pathway: experimental (PMID:18332146)
Member: Propanediol dehydratase medium subunit, gene pduD, UniProt P0DUM8, EC 4.2.1.28
  propane-1,2-diol = propanal + H2O [RHEA:14569] PMID:18332146
  Cofactors: adenosylcob(III)alamin
  Location: Bacterial microcompartment
  Evidence for the pathway: experimental (PMID:18332146)
Member: Propanediol dehydratase small subunit, gene pduE, UniProt P0DUM9, EC 4.2.1.28
  propane-1,2-diol = propanal + H2O [RHEA:14569] PMID:18332146
  Cofactors: adenosylcob(III)alamin
  Location: Bacterial microcompartment
  Function: Part of the PduCDE complex that catalyzes the dehydration of 1,2-propanediol (1,2-PD) to propionaldehyde. Localized in the bacterial microcompartment (BMC) dedicated to 1,2-PD degradation.
  Function: Expression of a cosmid containing the full 21-gene pdu operon in E.coli allows E.coli to grow on 1,2-propanediol (1,2-PD) with the appearance of BMCs in its cytoplasm.
  Function: The 1,2-PD-specific bacterial microcompartment (BMC) concentrates low levels of 1,2-PD catabolic enzymes, concentrates volatile reaction intermediates thus enhancing pathway flux and keeps the level of toxic, mutagenic propionaldehyde low.
  Evidence for the pathway: experimental (PMID:18332146)
Member: Propanediol dehydratase-reactivating factor large subunit, gene pduG, UniProt B1VB67
  ATP + H2O = ADP + phosphate + H(+) [RHEA:13065]
  Cofactors: Mg(2+)
  Location: Bacterial microcompartment
  Evidence for the pathway: experimental (PMID:18332146)
Member: Propanediol dehydratase-reactivating factor small subunit, gene pduH, UniProt B1VB68
  ATP + H2O = ADP + phosphate + H(+) [RHEA:13065]
  Cofactors: Mg(2+)
  Location: Bacterial microcompartment
  Function: Small subunit of the propanediol dehydratase-reactivating factor (DDR), which reactivates suicidally inhibited adenosylcobalamin-dependent propanediol dehydratase (diol dehydratase, DDH) found in the bacterial microcompartment (BMC) dedicated to 1,2-propanediol (1,2-PD) degradation. Reactivates inactivated DDH in the presence of ATP, Mg(2+) and free adenosylcobalamin (AdoCbl), by mediating the exchange of the tightly bound damaged cofactor AdoCbl for a free intact one.
  Function: Expression of a cosmid containing the full 21-gene pdu operon in E.coli allows E.coli to grow on 1,2-propanediol (1,2-PD) with the appearance of bacterial microcompartments (BMC) in its cytoplasm.
  Function: The 1,2-PD-specific bacterial microcompartment (BMC) concentrates low levels of 1,2-PD catabolic enzymes, concentrates volatile reaction intermediates thus enhancing pathway flux and keeps the level of toxic, mutagenic propionaldehyde low.
  Evidence for the pathway: experimental (PMID:18332146)
Member: Bacterial microcompartment shell protein PduJ, gene pduJ, UniProt P0DUV5
  Location: Bacterial microcompartment
  Function: One of the major shell proteins of the bacterial microcompartment (BMC) dedicated to 1,2-propanediol (1,2-PD) degradation (Probable). At least one of PduA or PduJ is required for BMC assembly; it must be encoded as the first gene in the pdu operon. Required for structural integrity of BMCs and to mitigate propionaldehyde toxicity, probably joins facets responsible for BMC closure. Probably the hub for binding multiple enzymes to the interior of the BMC (By similarity).
  Function: Expression of a cosmid containing the full 21-gene pdu operon in E.coli allows E.coli to grow on 1,2-PD with the appearance of BMCs in its cytoplasm. Overexpression of this protein leads to an internal structure with a whorled architecture.
  Function: The 1,2-PD-specific bacterial microcompartment (BMC) concentrates low levels of 1,2-PD catabolic enzymes, concentrates volatile reaction intermediates thus enhancing pathway flux and keeps the level of toxic, mutagenic propionaldehyde low.
  Evidence for the pathway: experimental (PMID:18332146)
Member: Bacterial microcompartment shell protein PduK, gene pduK, UniProt B1VB70
  Cofactors: Fe cation
  Location: Bacterial microcompartment
  Function: A minor shell protein of the bacterial microcompartment (BMC) dedicated to 1,2-propanediol (1,2-PD) degradation.
  Function: Expression of a cosmid containing the full 21-gene pdu operon in E.coli allows E.coli to grow on 1,2-propanediol (1,2-PD) with the appearance of bacterial microcompartments (BMC) in its cytoplasm. Overexpression of this protein leads to the appearance of a single large aggregate complex in the cytoplasm.
  Function: The 1,2-PD-specific bacterial microcompartment (BMC) concentrates low levels of 1,2-PD catabolic enzymes, concentrates volatile reaction intermediates thus enhancing pathway flux and keeps the level of toxic, mutagenic propionaldehyde low.
  Evidence for the pathway: experimental (PMID:18332146)
Member: Phosphate propanoyltransferase, gene pduL, UniProt B1VB71, EC 2.3.1.222
  propanoyl-CoA + phosphate = propanoyl phosphate + CoA [RHEA:28046]
  Cofactors: Zn(2+)
  Location: Bacterial microcompartment
  Evidence for the pathway: experimental (PMID:18332146)
Member: Bacterial microcompartment assembly protein PduM, gene pduM, UniProt B1VB72
  Location: Bacterial microcompartment
  Function: Plays an essential role in assembly and/or stability of the bacterial microcompartment (BMC) dedicated to 1,2-propanediol (1,2-PD) degradation.
  Function: Expression of a cosmid containing the full 21-gene pdu operon in E.coli allows E.coli to grow on 1,2-propanediol (1,2-PD) with the appearance of bacterial microcompartments (BMC) in its cytoplasm.
  Function: The 1,2-PD-specific bacterial microcompartment (BMC) concentrates low levels of 1,2-PD catabolic enzymes, concentrates volatile reaction intermediates thus enhancing pathway flux and keeps the level of toxic, mutagenic propionaldehyde low.
  Evidence for the pathway: experimental (PMID:18332146)
Member: Bacterial microcompartment shell vertex protein PduN, gene pduN, UniProt P0DUV6
  Location: Bacterial microcompartment
  Function: Probably forms vertices in the shell of the bacterial microcompartment (BMC) dedicated to 1,2-propanediol (1,2-PD) degradation.
  Function: Expression of a cosmid containing the full 21-gene pdu operon in E.coli allows E.coli to grow on 1,2-propanediol (1,2-PD) with the appearance of BMC in its cytoplasm. Overexpression of this protein has no effect on the appearance of BMCs.
  Function: The 1,2-PD-specific bacterial microcompartment (BMC) concentrates low levels of 1,2-PD catabolic enzymes, concentrates volatile reaction intermediates thus enhancing pathway flux and keeps the level of toxic, mutagenic propionaldehyde low.
  Evidence for the pathway: experimental (PMID:18332146)
Member: Corrinoid adenosyltransferase PduO, gene pduO, UniProt B1VB74
  cob(I)alamin-[corrinoid adenosyltransferase] + ATP = apo-[corrinoid adenosyltransferase] + adenosylcob(III)alamin + triphosphate [RHEA:56796]
  Cofactors: heme b, Mg(2+)
  Location: Bacterial microcompartment
  Evidence for the pathway: experimental (PMID:18332146)
Member: Propanal dehydrogenase (CoA-propanoylating), gene pduP, UniProt B1VB75, EC 1.2.1.87
  propanal + NAD(+) + CoA = propanoyl-CoA + NADH + H(+) [RHEA:36027]
  Location: Bacterial microcompartment
  Function: A CoA-acylating aldehyde dehydrogenase required for optimal 1,2-propanediol (1,2-PD) degradation. Optimizes growth in the bacterial microcompartment (BMC) dedicated to 1,2-PD degradation by minimizing propionaldehyde toxicity. NAD(+) and NADH are regenerated internally within the Pdu BMC by the PduP and PduQ enzymes, which reduce NAD(+) and oxidize NADH respectively, although there must also be cofactor transport across the BMC (By similarity). Directly targeted to the BMC (PubMed:24933391).
  Function: Expression of a cosmid containing the full 21-gene pdu operon in E.coli allows E.coli to grow on 1,2-propanediol (1,2-PD) with the appearance of bacterial microcompartments (BMC) in its cytoplasm.
  Function: The 1,2-PD-specific bacterial microcompartment (BMC) concentrates low levels of 1,2-PD catabolic enzymes, concentrates volatile reaction intermediates thus enhancing pathway flux and keeps the level of toxic, mutagenic propionaldehyde low.
  Evidence for the pathway: experimental (PMID:18332146)
Member: 1-propanol dehydrogenase PduQ, gene pduQ, UniProt B1VB76, EC 1.1.-.-
  1-propanol + NAD(+) <=> propanal + NADH + H(+) [RHEA:50704]
  Cofactors: Fe cation
  Location: Bacterial microcompartment
  Function: An iron-dependent alcohol dehydrogenase required for optimal 1,2-propanediol (1,2-PD) degradation. NAD(+) and NADH are regenerated internally within the bacterial microcompartment (BMC) dedicated to 1,2-PD degradation by the PduP and PduQ enzymes, which reduce NAD(+) and oxidize NADH respectively, although there must also be cofactor transport across the BMC.
  Function: Expression of a cosmid containing the full 21-gene pdu operon in E.coli allows E.coli to grow on 1,2-propanediol (1,2-PD) with the appearance of bacterial microcompartments (BMC) in its cytoplasm.
  Function: The 1,2-PD-specific bacterial microcompartment (BMC) concentrates low levels of 1,2-PD catabolic enzymes, concentrates volatile reaction intermediates thus enhancing pathway flux and keeps the level of toxic, mutagenic propionaldehyde low.
  Evidence for the pathway: experimental (PMID:18332146)
Member: Cobalamin reductase PduS, gene pduS, UniProt B1VB77
  Cofactors: [4Fe-4S] cluster, FMN
  Location: Bacterial microcompartment
  Function: A bifunctional cobalamin reductase that converts cob(III)alamin to cob(II)alamin and then to cob(I)alamin in the bacterial microcompartment (BMC) dedicated to 1,2-propanediol (1,2-PD) degradation. PduS and PduO allow regeneration of the adenosylcobalamin cofactor within the BMC (PubMed:21103360). Cobalamin reduction probably occurs spontaneously in the presence of free reduced flavin nucleotides, this protein may be involved in electron transfer for this reduction (By similarity).
  Function: Expression of a cosmid containing the full 21-gene pdu operon in E.coli allows E.coli to grow on 1,2-propanediol (1,2-PD) with the appearance of BMCs in its cytoplasm.
  Function: The 1,2-PD-specific bacterial microcompartment (BMC) concentrates low levels of 1,2-PD catabolic enzymes, concentrates volatile reaction intermediates thus enhancing pathway flux and keeps the level of toxic, mutagenic propionaldehyde low.
  Evidence for the pathway: experimental (PMID:18332146)
Member: Bacterial microcompartment shell protein PduT, gene pduT, UniProt P0DUV7
  Cofactors: [4Fe-4S] cluster
  Location: Bacterial microcompartment
  Function: A minor shell protein of the bacterial microcompartment (BMC) dedicated to 1,2-propanediol (1,2-PD) degradation. Overexpression of this protein leads to cells with either deposits or having lamina-like structures in the cytoplasm (PubMed:18332146). Not absolutely required to make artificial BMCs (PubMed:20417607). May selectively transport specific metabolites (By similarity).
  Function: Expression of a cosmid containing the full 21-gene pdu operon in E.coli allows E.coli to grow on 1,2-propanediol (1,2-PD) with the appearance of bacterial microcompartments (BMC) in its cytoplasm.
  Function: The 1,2-PD-specific bacterial microcompartment (BMC) concentrates low levels of 1,2-PD catabolic enzymes, concentrates volatile reaction intermediates thus enhancing pathway flux and keeps the level of toxic, mutagenic propionaldehyde low.
  Evidence for the pathway: experimental (PMID:18332146)
Member: Bacterial microcompartment shell protein PduU, gene pduU, UniProt P0DUV8
  Location: Bacterial microcompartment
  Function: A minor shell protein of the bacterial microcompartment (BMC) dedicated to 1,2-propanediol (1,2-PD) degradation. May selectively transport specific metabolites (By similarity). Not absolutely required to make artificial BMCs (PubMed:20417607). Proteins such as this one with circularly permuted BMC domains may play a key role in conferring heterogeneity and flexibility in this BMC (Probable).
  Function: Expression of a cosmid containing the full 21-gene pdu operon in E.coli allows E.coli to grow on 1,2-propanediol (1,2-PD) with the appearance of bacterial microcompartments (BMC) in its cytoplasm. Overexpression of this protein leads to multiple smaller structures which appear to clump together in the cytoplasm.
  Function: The 1,2-PD-specific bacterial microcompartment (BMC) concentrates low levels of 1,2-PD catabolic enzymes, concentrates volatile reaction intermediates thus enhancing pathway flux and keeps the level of toxic, mutagenic propionaldehyde low.
  Evidence for the pathway: experimental (PMID:18332146)
Member: Propanediol utilization protein PduV, gene pduV, UniProt B1VB80
  Location: Bacterial microcompartment
  Function: May play a role in the spatial distribution of the bacterial microcompartment (BMC) dedicated to 1,2-PD degradation, perhaps being involved in cytoskeleton dynamics; might bind GTP (Probable). This subunit is directly targeted to the BMC (PubMed:20417607).
  Function: Expression of a cosmid containing the full 21-gene pdu operon in E.coli allows E.coli to grow on 1,2-propanediol (1,2-PD) with the appearance of bacterial microcompartments (BMC) in its cytoplasm.
  Function: The 1,2-PD-specific bacterial microcompartment (BMC) concentrates low levels of 1,2-PD catabolic enzymes, concentrates volatile reaction intermediates thus enhancing pathway flux and keeps the level of toxic, mutagenic propionaldehyde low.
  Evidence for the pathway: experimental (PMID:18332146)
Member: Propionate kinase, gene pduW, UniProt B1VB81, EC 2.7.2.15
  propanoate + ATP = propanoyl phosphate + ADP [RHEA:23148]
  Location: Cytoplasm
  Function: Works with phosphate acetyltransferase (pta) to capture exogenous propionate and regenerate propionyl-CoA during degradation of 1,2-propanediol (1,2-PD).
  Function: Expression of a cosmid containing the full 21-gene pdu operon in E.coli allows E.coli to grow on 1,2-propanediol (1,2-PD) with the appearance of bacterial microcompartments (BMC) in its cytoplasm.
  Evidence for the pathway: experimental (PMID:18332146)
Member: L-threonine kinase, gene pduX, UniProt B1VB82, EC 2.7.1.177
  L-threonine + ATP = O-phospho-L-threonine + ADP + H(+) [RHEA:33707]
  Location: Cytoplasm
  Function: L-threonine kinase that catalyzes the conversion of L-threonine to L-threonine-O-3-phosphate. Involved in the de novo synthesis of adenosylcobalamin (coenzyme B12) and the assimilation of cobyric acid.
  Function: Expression of a cosmid containing the full 21-gene pdu operon in E.coli allows E.coli to grow on 1,2-propanediol (1,2-PD) with the appearance of bacterial microcompartments (BMC) in its cytoplasm.
  Function: The 1,2-PD-specific bacterial microcompartment (BMC) concentrates low levels of 1,2-PD catabolic enzymes, concentrates volatile reaction intermediates thus enhancing pathway flux and keeps the level of toxic, mutagenic propionaldehyde low (Probable). This gene probably benefits from its induction via the Pdu promoter, rather than a physical interaction with the BMC (By similarity).
  Evidence for the pathway: experimental (PMID:18332146)
